unm_swuv25a (ZFIN:ZDB-GENE-150729-24)
Organism: Danio rerio
Type: Gene Ontology causal activity model

Annotated activities:
- ZDB-GENE-150729-24 acts causally upstream of or within liver development [mutant phenotype: PMID 25824031]
- ZDB-GENE-150729-24 acts causally upstream of or within digestive tract development [mutant phenotype: PMID 25824031]